Pathway: peptidoglycan biosynthesis
Organism: Burkholderia cenocepacia (strain HI2424)

Class: Cell wall biogenesis

Member: D-alanine--D-alanine ligase, gene ddl (Bcen2424_0561), UniProt A0K488, EC 6.3.2.4
  2 D-alanine + ATP = D-alanyl-D-alanine + ADP + phosphate + H(+) [RHEA:11224]
  Cofactors: Mg(2+), Mn(2+)
  Location: Cytoplasm
  Function: Cell wall formation.
  Evidence for the pathway: by sequence model
Member: Phospho-N-acetylmuramoyl-pentapeptide-transferase, gene mraY (Bcen2424_0556), UniProt A0K483, EC 2.7.8.13
  UDP-N-acetyl-alpha-D-muramoyl-L-alanyl-gamma-D-glutamyl-meso-2,6-diaminopimeloyl-D-alanyl-D-alanine + di-trans,octa-cis-undecaprenyl phosphate = di-trans,octa-cis-undecaprenyl diphospho-N-acetyl-alpha-D-muramoyl-L-alanyl-D-glutamyl-meso-2,6-diaminopimeloyl-D-alanyl-D-alanine + UMP [RHEA:28386]
  Cofactors: Mg(2+)
  Location: Cell inner membrane; Multi-pass membrane protein
  Evidence for the pathway: by sequence model
Member: Biosynthetic peptidoglycan transglycosylase, gene mtgA (Bcen2424_0614), UniProt A0K4E0, EC 2.4.99.28
  [GlcNAc-(1->4)-Mur2Ac(oyl-L-Ala-gamma-D-Glu-L-Lys-D-Ala-D-Ala)](n)-di-trans,octa-cis-undecaprenyl diphosphate + beta-D-GlcNAc-(1->4)-Mur2Ac(oyl-L-Ala-gamma-D-Glu-L-Lys-D-Ala-D-Ala)-di-trans,octa-cis-undecaprenyl diphosphate = [GlcNAc-(1->4)-Mur2Ac(oyl-L-Ala-gamma-D-Glu-L-Lys-D-Ala-D-Ala)](n+1)-di-trans,octa-cis-undecaprenyl diphosphate + di-trans,octa-cis-undecaprenyl diphosphate + H(+) [RHEA:23708]
  Location: Cell inner membrane; Single-pass membrane protein
  Function: Peptidoglycan polymerase that catalyzes glycan chain elongation from lipid-linked precursors.
  Evidence for the pathway: by sequence model
Member: UDP-N-acetylenolpyruvoylglucosamine reductase, gene murB (Bcen2424_2554), UniProt A0K9X7, EC 1.3.1.98
  UDP-N-acetyl-alpha-D-muramate + NADP(+) = UDP-N-acetyl-3-O-(1-carboxyvinyl)-alpha-D-glucosamine + NADPH + H(+) [RHEA:12248]
  Cofactors: FAD
  Location: Cytoplasm
  Function: Cell wall formation.
  Evidence for the pathway: by sequence model
Member: UDP-N-acetylmuramate--L-alanine ligase, gene murC (Bcen2424_0560), UniProt A0K487, EC 6.3.2.8
  UDP-N-acetyl-alpha-D-muramate + L-alanine + ATP = UDP-N-acetyl-alpha-D-muramoyl-L-alanine + ADP + phosphate + H(+) [RHEA:23372]
  Location: Cytoplasm
  Evidence for the pathway: by sequence model
Member: UDP-N-acetylmuramoylalanine--D-glutamate ligase, gene murD (Bcen2424_0557), UniProt A0K484, EC 6.3.2.9
  UDP-N-acetyl-alpha-D-muramoyl-L-alanine + D-glutamate + ATP = UDP-N-acetyl-alpha-D-muramoyl-L-alanyl-D-glutamate + ADP + phosphate + H(+) [RHEA:16429]
  Location: Cytoplasm
  Function: Cell wall formation. Catalyzes the addition of glutamate to the nucleotide precursor UDP-N-acetylmuramoyl-L-alanine (UMA).
  Evidence for the pathway: by sequence model
Member: UDP-N-acetylglucosamine--N-acetylmuramyl-(pentapeptide) pyrophosphoryl-undecaprenol N-acetylglucosamine transferase, gene murG (Bcen2424_0559), UniProt A0K486, EC 2.4.1.227
  di-trans,octa-cis-undecaprenyl diphospho-N-acetyl-alpha-D-muramoyl-L-alanyl-D-glutamyl-meso-2,6-diaminopimeloyl-D-alanyl-D-alanine + UDP-N-acetyl-alpha-D-glucosamine = di-trans,octa-cis-undecaprenyl diphospho-[N-acetyl-alpha-D-glucosaminyl-(1->4)]-N-acetyl-alpha-D-muramoyl-L-alanyl-D-glutamyl-meso-2,6-diaminopimeloyl-D-alanyl-D-alanine + UDP + H(+) [RHEA:31227]
  Location: Cell inner membrane; Peripheral membrane protein; Cytoplasmic side
  Evidence for the pathway: by sequence model
